Relations of Homo sapiens FMO5 in Comparative Toxicogenomics Database, through Pathway Commons
Gene-to-gene relations here were derived automatically, often by joining two papers through a shared chemical. They need not mean that one gene acts on the other.

FMO5 has its expression controlled by PPARA [PMID 19710929].
FMO5 is affected by (+)-catechin [PMID 24763279]; 17beta-estradiol [PMID 20106945, 24349563, 32145629]; 17beta-hydroxy-5alpha-androstan-3-one [PMID 29581250]; 2,3,7,8-tetrachlorodibenzodioxine [PMID 16962184, 18765683, 19770486, 20106945, 21570461, 21632981 and 3 more]; D-penicillamine [PMID 22843330]; Gold [PMID 28433809]; L-ascorbic acid [PMID 17639512]; N(alpha)-methyl-L-tryptophan [PMID 31054353]; N-Nitrosopyrrolidine [PMID 32234424]; O-methyleugenol [PMID 32234424]; Resveratrol [PMID 23557933]; Rosiglitazone [PMID 21515302, 25572481]; Selenium [PMID 19244175]; Senkirkine [PMID 26100227]; Vitamin E [PMID 19244175]; Zinc deficiency [PMID 16979875]; aflatoxin B1 [PMID 19770486, 20106945, 27153756, 33354967]; aldehyde [PMID 25014914]; azathioprine [PMID 22623647]; belinostat [PMID 27188386]; benzo[a]pyrene [PMID 17690111, 19770486, 20106945, 21632981, 22316170, 26238291 and 2 more]; benzo[b]fluoranthene [PMID 17690111]; beta-naphthoflavone [PMID 22258563]; bisphenol A [PMID 30903817]; butanal [PMID 26079696].
FMO5 is affected by calcitriol [PMID 21592394]; cinnamaldehyde [PMID 19000754]; copper(II) chloride [PMID 17211630]; copper(II) sulfate [PMID 19549813]; cyclosporin A [PMID 19770486, 20106945, 21632981, 23830897, 25562108]; dibenz[a,h]anthracene [PMID 17690111]; dicrotophos [PMID 28302478]; entinostat [PMID 27188386]; fenofibrate [PMID 25572481]; nickel atom [PMID 24768652, 25583101]; paracetamol [PMID 29067470]; pentanal [PMID 26079696]; perfluorononanoic acid [PMID 32588087]; perfluorooctane-1-sulfonic acid [PMID 32588087, 33772556]; perfluorooctanoic acid [PMID 32588087, 33772556]; phenobarbital [PMID 28541575]; phorbol 13-acetate 12-myristate [PMID 16979875]; pinostrobin [PMID 37164308]; pirinixic acid [PMID 19710929]; poly(ethylene imine) [PMID 28433809]; propanal [PMID 26079696]; pyrrolizidine alkaloid [PMID 26100227]; quartz [PMID 27917503]; quercetin [PMID 17639512, 21632981]; senecionine [PMID 26100227].
FMO5 is affected by silicon dioxide [PMID 25895662, 27917503]; sodium arsenite [PMID 29301061, 29361514, 37682722]; testosterone [PMID 21592394]; troglitazone [PMID 19631733, 25572481]; urethane [PMID 28818685]; valproic acid [PMID 29154799]; zinc pyrithione [PMID 21424779].